Antigens, Bacterial (part 2 of 3)
Mus musculus, Comparative Toxicogenomics Database, MeSH D000942

- MYD88 gene mutant form affects the reaction [[Antigens, Bacterial co-treated with Ovalbumin] results in increased expression of FCGR2B mRNA] (PMID 29067999)
- [Antigens, Bacterial co-treated with Ovalbumin] results in increased expression of FCGR3 mRNA (PMID 29067999)
- MYD88 gene mutant form affects the reaction [[Antigens, Bacterial co-treated with Ovalbumin] results in increased expression of FCGR3 mRNA] (PMID 29067999)
- [Antigens, Bacterial co-treated with Ovalbumin] results in increased expression of FCGR4 mRNA (PMID 29067999)
- MYD88 gene mutant form affects the reaction [[Antigens, Bacterial co-treated with Ovalbumin] results in increased expression of FCGR4 mRNA] (PMID 29067999)
- [Antigens, Bacterial co-treated with Ovalbumin] results in decreased expression of FCGRT mRNA (PMID 29067999)
- MYD88 gene mutant form affects the reaction [[Antigens, Bacterial co-treated with Ovalbumin] results in decreased expression of FCGRT mRNA] (PMID 29067999)
- [Antigens, Bacterial co-treated with Ovalbumin] results in increased expression of FKBP5 mRNA (PMID 29067999)
- MYD88 gene mutant form affects the reaction [[Antigens, Bacterial co-treated with Ovalbumin] results in increased expression of FKBP5 mRNA] (PMID 29067999)
- [MYD88 gene mutant form affects the susceptibility to [Antigens, Bacterial co-treated with Ovalbumin]] which results in decreased expression of FKBP5 mRNA (PMID 29067999)
- [Antigens, Bacterial co-treated with Ovalbumin] results in increased expression of GAPDH mRNA (PMID 29067999)
- [MYD88 gene mutant form affects the susceptibility to [Antigens, Bacterial co-treated with Ovalbumin]] which affects the expression of GP1BB mRNA (PMID 29067999)
- [MYD88 gene mutant form affects the susceptibility to [Antigens, Bacterial co-treated with Ovalbumin]] which affects the expression of GPI1 mRNA (PMID 29067999)
- [MYD88 gene mutant form affects the susceptibility to [Antigens, Bacterial co-treated with Ovalbumin]] which affects the expression of GPR183 mRNA (PMID 29067999)
- [Antigens, Bacterial co-treated with Ovalbumin] results in decreased expression of GUSB mRNA (PMID 29067999)
- [MYD88 gene mutant form affects the susceptibility to [Antigens, Bacterial co-treated with Ovalbumin]] which affects the expression of GZMA mRNA (PMID 29067999)
- [Antigens, Bacterial co-treated with Ovalbumin] results in increased expression of GZMB mRNA (PMID 29067999)
- [MYD88 gene mutant form affects the susceptibility to [Antigens, Bacterial co-treated with Ovalbumin]] which affects the expression of H2-DMA mRNA (PMID 29067999)
- [MYD88 gene mutant form affects the susceptibility to [Antigens, Bacterial co-treated with Ovalbumin]] which affects the expression of H2-DMB2 mRNA (PMID 29067999)
- [Antigens, Bacterial co-treated with Ovalbumin] results in decreased expression of H2-OB mRNA (PMID 29067999)
- MYD88 gene mutant form affects the reaction [[Antigens, Bacterial co-treated with Ovalbumin] results in decreased expression of H2-OB mRNA] (PMID 29067999)
- [Antigens, Bacterial co-treated with Ovalbumin] results in increased expression of H2-Q10 mRNA (PMID 29067999)
- MYD88 gene mutant form affects the reaction [[Antigens, Bacterial co-treated with Ovalbumin] results in increased expression of H2-Q10 mRNA] (PMID 29067999)
- [Antigens, Bacterial co-treated with Ovalbumin] results in increased expression of HAMP mRNA (PMID 29067999)
- MYD88 gene mutant form affects the reaction [[Antigens, Bacterial co-treated with Ovalbumin] results in increased expression of HAMP mRNA] (PMID 29067999)
- [Antigens, Bacterial co-treated with Ovalbumin] results in decreased expression of HC mRNA (PMID 29067999)
- [Antigens, Bacterial co-treated with Ovalbumin] results in increased expression of HCST mRNA (PMID 29067999)
- MYD88 gene mutant form affects the reaction [[Antigens, Bacterial co-treated with Ovalbumin] results in increased expression of HCST mRNA] (PMID 29067999)
- [Antigens, Bacterial co-treated with Ovalbumin] results in decreased expression of HFE mRNA (PMID 29067999)
- [MYD88 gene mutant form affects the susceptibility to [Antigens, Bacterial co-treated with Ovalbumin]] which affects the expression of HFE mRNA (PMID 29067999)
- [Antigens, Bacterial co-treated with Ovalbumin] results in increased expression of HIF1A mRNA (PMID 29067999)
- MYD88 gene mutant form affects the reaction [[Antigens, Bacterial co-treated with Ovalbumin] results in increased expression of HIF1A mRNA] (PMID 29067999)
- [MYD88 gene mutant form affects the susceptibility to [Antigens, Bacterial co-treated with Ovalbumin]] which affects the expression of HLX mRNA (PMID 29067999)
- [Antigens, Bacterial co-treated with Ovalbumin] results in increased expression of HPRT1 mRNA (PMID 29067999)
- [Antigens, Bacterial co-treated with Ovalbumin] results in increased expression of ICAM1 mRNA (PMID 29067999)
- MYD88 gene mutant form inhibits the reaction [[Antigens, Bacterial co-treated with Ovalbumin] results in increased expression of ICAM1 mRNA] (PMID 29067999)
- [Antigens, Bacterial co-treated with Ovalbumin] results in decreased expression of ICAM2 mRNA (PMID 29067999)
- [Antigens, Bacterial co-treated with Ovalbumin] results in increased expression of ICAM4 mRNA (PMID 29067999)
- MYD88 gene mutant form affects the reaction [[Antigens, Bacterial co-treated with Ovalbumin] results in increased expression of ICAM4 mRNA] (PMID 29067999)
- [MYD88 gene mutant form affects the susceptibility to [Antigens, Bacterial co-treated with Ovalbumin]] which affects the expression of ICOS mRNA (PMID 29067999)
- [Antigens, Bacterial co-treated with Ovalbumin] results in increased expression of ICOSL mRNA (PMID 29067999)
- MYD88 gene mutant form affects the reaction [[Antigens, Bacterial co-treated with Ovalbumin] results in increased expression of ICOSL mRNA] (PMID 29067999)
- [Antigens, Bacterial co-treated with Ovalbumin] results in increased expression of IFI204 mRNA (PMID 29067999)
- [MYD88 gene mutant form affects the susceptibility to [Antigens, Bacterial co-treated with Ovalbumin]] which affects the expression of IFI35 mRNA (PMID 29067999)
- [MYD88 gene mutant form affects the susceptibility to [Antigens, Bacterial co-treated with Ovalbumin]] which affects the expression of IFIH1 mRNA (PMID 29067999)
- [Antigens, Bacterial co-treated with Ovalbumin] results in increased expression of IFIT2 mRNA (PMID 29067999)
- MYD88 gene mutant form affects the reaction [[Antigens, Bacterial co-treated with Ovalbumin] results in increased expression of IFIT2 mRNA] (PMID 29067999)
- [Antigens, Bacterial co-treated with Ovalbumin] results in increased expression of IFITM1 mRNA (PMID 29067999)
- MYD88 gene mutant form affects the reaction [[Antigens, Bacterial co-treated with Ovalbumin] results in increased expression of IFITM1 mRNA] (PMID 29067999)
- MYD88 gene mutant form affects the reaction [[Antigens, Bacterial co-treated with Ovalbumin] results in increased expression of IFNGR1 mRNA] (PMID 29067999)
- [Antigens, Bacterial co-treated with Ovalbumin] results in increased expression of IFNGR2 mRNA (PMID 29067999)
- MYD88 gene mutant form affects the reaction [[Antigens, Bacterial co-treated with Ovalbumin] results in increased expression of IFNGR2 mRNA] (PMID 29067999)
- [Antigens, Bacterial co-treated with Ovalbumin] results in increased expression of IKBKE mRNA (PMID 29067999)
- MYD88 gene mutant form affects the reaction [[Antigens, Bacterial co-treated with Ovalbumin] results in increased expression of IKBKE mRNA] (PMID 29067999)
- [Antigens, Bacterial co-treated with Ovalbumin] results in decreased expression of IKZF2 mRNA (PMID 29067999)
- MYD88 gene mutant form affects the reaction [[Antigens, Bacterial co-treated with Ovalbumin] results in decreased expression of IKZF2 mRNA] (PMID 29067999)
- [MYD88 gene mutant form affects the susceptibility to [Antigens, Bacterial co-treated with Ovalbumin]] which affects the expression of IKZF3 mRNA (PMID 29067999)
- [Antigens, Bacterial co-treated with Ovalbumin] results in increased expression of IKZF4 mRNA (PMID 29067999)
- MYD88 gene mutant form affects the reaction [[Antigens, Bacterial co-treated with Ovalbumin] results in increased expression of IKZF4 mRNA] (PMID 29067999)
- [Antigens, Bacterial co-treated with Ovalbumin] results in increased expression of IL10RA mRNA (PMID 29067999)
- MYD88 gene mutant form affects the reaction [[Antigens, Bacterial co-treated with Ovalbumin] results in increased expression of IL10RA mRNA] (PMID 29067999)
- [Antigens, Bacterial co-treated with Ovalbumin] results in increased expression of IL10RB mRNA (PMID 29067999)
- [Antigens, Bacterial co-treated with Ovalbumin] results in decreased expression of IL12A mRNA (PMID 29067999)
- [Antigens, Bacterial co-treated with Ovalbumin] results in increased expression of IL12B mRNA (PMID 29067999)
- MYD88 gene mutant form affects the reaction [[Antigens, Bacterial co-treated with Ovalbumin] results in increased expression of IL12B mRNA] (PMID 29067999)
- [Antigens, Bacterial co-treated with Ovalbumin] results in increased expression of IL12RB2 mRNA (PMID 29067999)
- [Antigens, Bacterial co-treated with Ovalbumin] results in increased expression of IL13RA1 mRNA (PMID 29067999)
- MYD88 gene mutant form affects the reaction [[Antigens, Bacterial co-treated with Ovalbumin] results in increased expression of IL13RA1 mRNA] (PMID 29067999)
- [Antigens, Bacterial co-treated with Ovalbumin] results in increased expression of IL15RA mRNA (PMID 29067999)
- MYD88 gene mutant form affects the reaction [[Antigens, Bacterial co-treated with Ovalbumin] results in increased expression of IL15RA mRNA] (PMID 29067999)
- [MYD88 gene mutant form affects the susceptibility to [Antigens, Bacterial co-treated with Ovalbumin]] which affects the expression of IL16 mRNA (PMID 29067999)
- [Antigens, Bacterial co-treated with Ovalbumin] results in increased expression of IL17RA mRNA (PMID 29067999)
- MYD88 gene mutant form affects the reaction [[Antigens, Bacterial co-treated with Ovalbumin] results in increased expression of IL17RA mRNA] (PMID 29067999)
- [MYD88 gene mutant form affects the susceptibility to [Antigens, Bacterial co-treated with Ovalbumin]] which affects the expression of IL17RE mRNA (PMID 29067999)
- [Antigens, Bacterial co-treated with Ovalbumin] results in decreased expression of IL18 mRNA (PMID 29067999)
- MYD88 gene mutant form affects the reaction [[Antigens, Bacterial co-treated with Ovalbumin] results in decreased expression of IL18 mRNA] (PMID 29067999)
- [MYD88 gene mutant form affects the susceptibility to [Antigens, Bacterial co-treated with Ovalbumin]] which affects the expression of IL18R1 mRNA (PMID 29067999)
- [Antigens, Bacterial co-treated with Ovalbumin] results in increased expression of IL18RAP mRNA (PMID 29067999)
- MYD88 gene mutant form affects the reaction [[Antigens, Bacterial co-treated with Ovalbumin] results in increased expression of IL18RAP mRNA] (PMID 29067999)
- [Antigens, Bacterial co-treated with Ovalbumin] results in increased expression of IL1A mRNA (PMID 29067999)
- MYD88 gene mutant form inhibits the reaction [[Antigens, Bacterial co-treated with Ovalbumin] results in increased expression of IL1A mRNA] (PMID 29067999)
- [Antigens, Bacterial co-treated with Ovalbumin] results in increased expression of IL1B mRNA (PMID 29067999)
- MYD88 gene mutant form affects the reaction [[Antigens, Bacterial co-treated with Ovalbumin] results in increased expression of IL1B mRNA] (PMID 29067999)
- [Antigens, Bacterial co-treated with Ovalbumin] results in increased expression of IL1R1 mRNA (PMID 29067999)
- MYD88 gene mutant form affects the reaction [[Antigens, Bacterial co-treated with Ovalbumin] results in increased expression of IL1R1 mRNA] (PMID 29067999)
- [Antigens, Bacterial co-treated with Ovalbumin] results in increased expression of IL1R2 mRNA (PMID 29067999)
- MYD88 gene mutant form affects the reaction [[Antigens, Bacterial co-treated with Ovalbumin] results in increased expression of IL1R2 mRNA] (PMID 29067999)
- [Antigens, Bacterial co-treated with Ovalbumin] results in increased expression of IL1RAP mRNA (PMID 29067999)
- MYD88 gene mutant form affects the reaction [[Antigens, Bacterial co-treated with Ovalbumin] results in increased expression of IL1RAP mRNA] (PMID 29067999)
- [MYD88 gene mutant form affects the susceptibility to [Antigens, Bacterial co-treated with Ovalbumin]] which affects the expression of IL1RL1 mRNA (PMID 29067999)
- [MYD88 gene mutant form affects the susceptibility to [Antigens, Bacterial co-treated with Ovalbumin]] which affects the expression of IL1RL2 mRNA (PMID 29067999)
- [Antigens, Bacterial co-treated with Ovalbumin] results in increased expression of IL1RN mRNA (PMID 29067999)
- MYD88 gene mutant form affects the reaction [[Antigens, Bacterial co-treated with Ovalbumin] results in increased expression of IL1RN mRNA] (PMID 29067999)
- [MYD88 gene mutant form affects the susceptibility to [Antigens, Bacterial co-treated with Ovalbumin]] which affects the expression of IL21R mRNA (PMID 29067999)
- [MYD88 gene mutant form affects the susceptibility to [Antigens, Bacterial co-treated with Ovalbumin]] which affects the expression of IL22RA2 mRNA (PMID 29067999)
- [Antigens, Bacterial co-treated with Ovalbumin] results in increased expression of IL23A mRNA (PMID 29067999)
- MYD88 gene mutant form affects the reaction [[Antigens, Bacterial co-treated with Ovalbumin] results in increased expression of IL23A mRNA] (PMID 29067999)
- [MYD88 gene mutant form affects the susceptibility to [Antigens, Bacterial co-treated with Ovalbumin]] which results in decreased expression of IL23A mRNA (PMID 29067999)
- [Antigens, Bacterial co-treated with Ovalbumin] results in decreased expression of IL27RA mRNA (PMID 29067999)
- MYD88 gene mutant form affects the reaction [[Antigens, Bacterial co-treated with Ovalbumin] results in decreased expression of IL27RA mRNA] (PMID 29067999)
- [Antigens, Bacterial co-treated with Ovalbumin] results in increased expression of IL2RA mRNA (PMID 29067999)
- MYD88 gene mutant form affects the reaction [[Antigens, Bacterial co-treated with Ovalbumin] results in increased expression of IL2RA mRNA] (PMID 29067999)
- [Antigens, Bacterial co-treated with Ovalbumin] results in increased expression of IL2RB mRNA (PMID 29067999)
- MYD88 gene mutant form affects the reaction [[Antigens, Bacterial co-treated with Ovalbumin] results in increased expression of IL2RB mRNA] (PMID 29067999)
- [Antigens, Bacterial co-treated with Ovalbumin] results in increased expression of IL33 mRNA (PMID 29067999)
- MYD88 gene mutant form inhibits the reaction [[Antigens, Bacterial co-treated with Ovalbumin] results in increased expression of IL33 mRNA] (PMID 29067999)
- [Antigens, Bacterial co-treated with Ovalbumin] results in increased expression of IL4RA mRNA (PMID 29067999)
- MYD88 gene mutant form inhibits the reaction [[Antigens, Bacterial co-treated with Ovalbumin] results in increased expression of IL4RA mRNA] (PMID 29067999)
- [Antigens, Bacterial co-treated with Ovalbumin] results in increased expression of IL6 mRNA (PMID 29067999)
- MYD88 gene mutant form inhibits the reaction [[Antigens, Bacterial co-treated with Ovalbumin] results in increased expression of IL6 mRNA] (PMID 29067999)
- [Antigens, Bacterial co-treated with Ovalbumin] results in increased expression of IL6RA mRNA (PMID 29067999)
- MYD88 gene mutant form affects the reaction [[Antigens, Bacterial co-treated with Ovalbumin] results in increased expression of IL6RA mRNA] (PMID 29067999)
- [MYD88 gene mutant form affects the susceptibility to [Antigens, Bacterial co-treated with Ovalbumin]] which affects the expression of IL6ST mRNA (PMID 29067999)
- [Antigens, Bacterial co-treated with Ovalbumin] results in decreased expression of IL7 mRNA (PMID 29067999)
- MYD88 gene mutant form affects the reaction [[Antigens, Bacterial co-treated with Ovalbumin] results in decreased expression of IL7 mRNA] (PMID 29067999)
- [Antigens, Bacterial co-treated with Ovalbumin] results in increased expression of IL7R mRNA (PMID 29067999)
- MYD88 gene mutant form affects the reaction [[Antigens, Bacterial co-treated with Ovalbumin] results in increased expression of IL7R mRNA] (PMID 29067999)
- [MYD88 gene mutant form affects the susceptibility to [Antigens, Bacterial co-treated with Ovalbumin]] which affects the expression of IRAK1 mRNA (PMID 29067999)
- [Antigens, Bacterial co-treated with Ovalbumin] results in increased expression of IRAK2 mRNA (PMID 29067999)
- MYD88 gene mutant form affects the reaction [[Antigens, Bacterial co-treated with Ovalbumin] results in increased expression of IRAK2 mRNA] (PMID 29067999)
- [Antigens, Bacterial co-treated with Ovalbumin] results in increased expression of IRAK3 mRNA (PMID 29067999)
- MYD88 gene mutant form affects the reaction [[Antigens, Bacterial co-treated with Ovalbumin] results in increased expression of IRAK3 mRNA] (PMID 29067999)
- [Antigens, Bacterial co-treated with Ovalbumin] results in increased expression of IRF1 mRNA (PMID 29067999)
- MYD88 gene mutant form affects the reaction [[Antigens, Bacterial co-treated with Ovalbumin] results in increased expression of IRF1 mRNA] (PMID 29067999)
- [MYD88 gene mutant form affects the susceptibility to [Antigens, Bacterial co-treated with Ovalbumin]] which affects the expression of IRF4 mRNA (PMID 29067999)
- [Antigens, Bacterial co-treated with Ovalbumin] results in increased expression of IRF5 mRNA (PMID 29067999)
- MYD88 gene mutant form affects the reaction [[Antigens, Bacterial co-treated with Ovalbumin] results in increased expression of IRF5 mRNA] (PMID 29067999)
- [Antigens, Bacterial co-treated with Ovalbumin] results in increased expression of IRF7 mRNA (PMID 29067999)
- MYD88 gene mutant form affects the reaction [[Antigens, Bacterial co-treated with Ovalbumin] results in increased expression of IRF7 mRNA] (PMID 29067999)
- [MYD88 gene mutant form affects the susceptibility to [Antigens, Bacterial co-treated with Ovalbumin]] which affects the expression of IRF8 mRNA (PMID 29067999)
- [Antigens, Bacterial co-treated with Ovalbumin] results in increased expression of IRGM1 mRNA (PMID 29067999)
- MYD88 gene mutant form affects the reaction [[Antigens, Bacterial co-treated with Ovalbumin] results in increased expression of IRGM1 mRNA] (PMID 29067999)
- [Antigens, Bacterial co-treated with Ovalbumin] results in increased expression of ITGA2B mRNA (PMID 29067999)
- MYD88 gene mutant form affects the reaction [[Antigens, Bacterial co-treated with Ovalbumin] results in increased expression of ITGA2B mRNA] (PMID 29067999)
- [MYD88 gene mutant form affects the susceptibility to [Antigens, Bacterial co-treated with Ovalbumin]] which affects the expression of ITGA4 mRNA (PMID 29067999)
- [Antigens, Bacterial co-treated with Ovalbumin] results in increased expression of ITGA5 mRNA (PMID 29067999)
- MYD88 gene mutant form affects the reaction [[Antigens, Bacterial co-treated with Ovalbumin] results in increased expression of ITGA5 mRNA] (PMID 29067999)
- [MYD88 gene mutant form affects the susceptibility to [Antigens, Bacterial co-treated with Ovalbumin]] which affects the expression of ITGA6 mRNA (PMID 29067999)
- [MYD88 gene mutant form affects the susceptibility to [Antigens, Bacterial co-treated with Ovalbumin]] which affects the expression of ITGAL mRNA (PMID 29067999)
- [Antigens, Bacterial co-treated with Ovalbumin] results in increased expression of ITGAM mRNA (PMID 29067999)
- MYD88 gene mutant form affects the reaction [[Antigens, Bacterial co-treated with Ovalbumin] results in increased expression of ITGAM mRNA] (PMID 29067999)
- [Antigens, Bacterial co-treated with Ovalbumin] results in increased expression of ITGAX mRNA (PMID 29067999)
- MYD88 gene mutant form affects the reaction [[Antigens, Bacterial co-treated with Ovalbumin] results in increased expression of ITGAX mRNA] (PMID 29067999)
- [Antigens, Bacterial co-treated with Ovalbumin] results in increased expression of ITGB2 mRNA (PMID 29067999)
- MYD88 gene mutant form affects the reaction [[Antigens, Bacterial co-treated with Ovalbumin] results in increased expression of ITGB2 mRNA] (PMID 29067999)
- [Antigens, Bacterial co-treated with Ovalbumin] results in increased expression of JAK2 mRNA (PMID 29067999)
- MYD88 gene mutant form affects the reaction [[Antigens, Bacterial co-treated with Ovalbumin] results in increased expression of JAK2 mRNA] (PMID 29067999)
- [Antigens, Bacterial co-treated with Ovalbumin] results in increased expression of JAK3 mRNA (PMID 29067999)
- MYD88 gene mutant form affects the reaction [[Antigens, Bacterial co-treated with Ovalbumin] results in increased expression of JAK3 mRNA] (PMID 29067999)
- [Antigens, Bacterial co-treated with Ovalbumin] results in decreased expression of KIT mRNA (PMID 29067999)
- [Antigens, Bacterial co-treated with Ovalbumin] results in increased expression of KLRA7 mRNA (PMID 29067999)
- [MYD88 gene mutant form affects the susceptibility to [Antigens, Bacterial co-treated with Ovalbumin]] which affects the expression of KLRD1 mRNA (PMID 29067999)
- [MYD88 gene mutant form affects the susceptibility to [Antigens, Bacterial co-treated with Ovalbumin]] which affects the expression of LAIR1 mRNA (PMID 29067999)
- [MYD88 gene mutant form affects the susceptibility to [Antigens, Bacterial co-treated with Ovalbumin]] which affects the expression of LCK mRNA (PMID 29067999)
- [Antigens, Bacterial co-treated with Ovalbumin] results in increased expression of LCP2 mRNA (PMID 29067999)
- MYD88 gene mutant form affects the reaction [[Antigens, Bacterial co-treated with Ovalbumin] results in increased expression of LCP2 mRNA] (PMID 29067999)
- [Antigens, Bacterial co-treated with Ovalbumin] results in increased expression of LIF mRNA (PMID 29067999)
- MYD88 gene mutant form affects the reaction [[Antigens, Bacterial co-treated with Ovalbumin] results in increased expression of LIF mRNA] (PMID 29067999)
- [Antigens, Bacterial co-treated with Ovalbumin] results in decreased expression of LILRA5 mRNA (PMID 29067999)
- MYD88 gene mutant form affects the reaction [[Antigens, Bacterial co-treated with Ovalbumin] results in decreased expression of LILRA5 mRNA] (PMID 29067999)
- [Antigens, Bacterial co-treated with Ovalbumin] results in increased expression of LILRA6 mRNA (PMID 29067999)
- MYD88 gene mutant form affects the reaction [[Antigens, Bacterial co-treated with Ovalbumin] results in increased expression of LILRA6 mRNA] (PMID 29067999)
- [Antigens, Bacterial co-treated with Ovalbumin] results in increased expression of LILRB3 mRNA (PMID 29067999)
- MYD88 gene mutant form affects the reaction [[Antigens, Bacterial co-treated with Ovalbumin] results in increased expression of LILRB3 mRNA] (PMID 29067999)
- [Antigens, Bacterial co-treated with Ovalbumin] results in increased expression of LILRB4 mRNA (PMID 29067999)
- MYD88 gene mutant form affects the reaction [[Antigens, Bacterial co-treated with Ovalbumin] results in increased expression of LILRB4 mRNA] (PMID 29067999)
- [Antigens, Bacterial co-treated with Ovalbumin] results in increased expression of LITAF mRNA (PMID 29067999)
- MYD88 gene mutant form affects the reaction [[Antigens, Bacterial co-treated with Ovalbumin] results in increased expression of LITAF mRNA] (PMID 29067999)
- [MYD88 gene mutant form affects the susceptibility to [Antigens, Bacterial co-treated with Ovalbumin]] which affects the expression of LTB mRNA (PMID 29067999)
- [Antigens, Bacterial co-treated with Ovalbumin] results in increased expression of LTB4R1 mRNA (PMID 29067999)
- MYD88 gene mutant form affects the reaction [[Antigens, Bacterial co-treated with Ovalbumin] results in increased expression of LTB4R1 mRNA] (PMID 29067999)
- [MYD88 gene mutant form affects the susceptibility to [Antigens, Bacterial co-treated with Ovalbumin]] which affects the expression of LTBR mRNA (PMID 29067999)
- [MYD88 gene mutant form affects the susceptibility to [Antigens, Bacterial co-treated with Ovalbumin]] which affects the expression of LY86 mRNA (PMID 29067999)
- [Antigens, Bacterial co-treated with Ovalbumin] results in increased expression of LY96 mRNA (PMID 29067999)
- [Antigens, Bacterial co-treated with Ovalbumin] results in decreased expression of MAF mRNA (PMID 29067999)
- MYD88 gene mutant form affects the reaction [[Antigens, Bacterial co-treated with Ovalbumin] results in decreased expression of MAF mRNA] (PMID 29067999)
- [MYD88 gene mutant form affects the susceptibility to [Antigens, Bacterial co-treated with Ovalbumin]] which affects the expression of MAP4K1 mRNA (PMID 29067999)
- [MYD88 gene mutant form affects the susceptibility to [Antigens, Bacterial co-treated with Ovalbumin]] which affects the expression of MAP4K4 mRNA (PMID 29067999)
- [Antigens, Bacterial co-treated with Ovalbumin] results in increased expression of MAPK11 mRNA (PMID 29067999)
- MYD88 gene mutant form affects the reaction [[Antigens, Bacterial co-treated with Ovalbumin] results in increased expression of MAPK11 mRNA] (PMID 29067999)
- [Antigens, Bacterial co-treated with Ovalbumin] results in increased expression of MAPKAPK2 mRNA (PMID 29067999)
- MYD88 gene mutant form affects the reaction [[Antigens, Bacterial co-treated with Ovalbumin] results in increased expression of MAPKAPK2 mRNA] (PMID 29067999)
- [Antigens, Bacterial co-treated with Ovalbumin] results in increased expression of MARCO mRNA (PMID 29067999)
- MYD88 gene mutant form affects the reaction [[Antigens, Bacterial co-treated with Ovalbumin] results in increased expression of MARCO mRNA] (PMID 29067999)
- [Antigens, Bacterial co-treated with Ovalbumin] results in increased expression of MBP mRNA (PMID 29067999)
- MYD88 gene mutant form affects the reaction [[Antigens, Bacterial co-treated with Ovalbumin] results in increased expression of MBP mRNA] (PMID 29067999)
- [MYD88 gene mutant form affects the susceptibility to [Antigens, Bacterial co-treated with Ovalbumin]] which affects the expression of MIF mRNA (PMID 29067999)
- [Antigens, Bacterial co-treated with Ovalbumin] results in decreased expression of MR1 mRNA (PMID 29067999)
- [Antigens, Bacterial co-treated with Ovalbumin] results in decreased expression of MS4A1 mRNA (PMID 29067999)
